CpG ODN 1826
organism not stated, Comparative Toxicogenomics Database, MeSH C423449

Interactions in context:
- CpG ODN 1826 binds to and results in increased activity of TLR9 protein (PMID 21097750)
